Relations of Homo sapiens DCBLD1 in PhosphoSitePlus, through Pathway Commons

DCBLD1 has its phosphorylation controlled by ABL1 [PMID 18180459, 19276368, 19901323, 20007894, 20190765, 20562096 and 16 more].